MetaCyc pathway: spermidine biosynthesis II

4 reactions in ModelSEED biochemistry, ordered through shared intermediates.

1. rxn00337 | ATP:L-aspartate 4-phosphotransferase | ATP + L-Aspartate <=> ADP + 4-Phospho-L-aspartate | EC 2.7.2.4; dG'0 4.6 +/- 0.0 kcal/mol (openTECR)
2. rxn01643 | L-Aspartate-4-semialdehyde:NADP+ oxidoreductase (phosphorylating) | NADP + Phosphate + L-Aspartate4-semialdehyde <=> NADPH + H+ + 4-Phospho-L-aspartate | EC 1.2.1.11; dG'0 -2.1 +/- 1.0 kcal/mol (openTECR)
3. rxn15947 | carboxyspermidine:NADP+ oxidoreductase | NADPH + H+ + Putrescine + L-Aspartate4-semialdehyde => H2O + NADP + Carboxyspermidine | EC 1.5.1.-, 1.5.1.43
4. rxn15949 | carboxyspermidine carboxy-lyase (spermidine-forming) | H+ + Carboxyspermidine => CO2 + Spermidine | EC 4.1.1.-, 4.1.1.96

Classes: Spermidine Biosynthesis; Amine and Polyamine Biosynthesis

Contained in: superpathway of polyamine biosynthesis III